Transcription factor: Gata4 (GATA binding protein 4)
Species: Mus musculus
Database: TRRUST v2
Content: regulatory links found by sentence-based text mining and checked by hand

Activated targets (12):
- Ifi204 (interferon activated gene 204): PMID 16556596
- Nppa (natriuretic peptide type A): PMID 14978031
- Epor (erythropoietin receptor): PMID 21029371
- Lrrc10 (leucine rich repeat containing 10): PMID 23751912
- Dmrt1 (doublesex and mab-3 related transcription factor 1): PMID 14673170
- Ccnd2 (cyclin D2): PMID 22923619, 15464586
- Hspa5 (heat shock protein family A (Hsp70) member 5): PMID 16452489
- Id2 (inhibitor of DNA binding 2): PMID 17559079
- Adora1 (adenosine A1 receptor): PMID 10318839
- Amh (anti-Mullerian hormone): PMID 10446911, 12907682, 18391526
- Spdef (SAM pointed domain containing ets transcription factor): PMID 24472151
- Nppb (natriuretic peptide type B): PMID 23226341

Repressed targets (2):
- Lhx9 (LIM homeobox protein 9): PMID 18577233
- Myog (myogenin): PMID 22773876

Targets, direction not stated (8):
- Bmp4 (bone morphogenetic protein 4): PMID 15464586
- Hexim1 (hexamethylene bis-acetamide inducible 1): PMID 12119119
- Nkx2-5 (NK2 homeobox 5): PMID 15464586
- Ankrd1 (ankyrin repeat domain 1): PMID 10477291
- Mef2c (myocyte enhancer factor 2C): PMID 15464586
- Hesx1 (homeobox gene expressed in ES cells): PMID 15464586
- Hhex (hematopoietically expressed homeobox): PMID 10767553
- Star (steroidogenic acute regulatory protein): PMID 15026184
